Organism: Enterobacter sp. (strain 638)

Sub-pathway: spermidine from putrescine
Step 1 of 1: Polyamine aminopropyltransferase, gene speE (Ent638_0669), UniProt A4W6M6, EC 2.5.1.16
  S-adenosyl 3-(methylsulfanyl)propylamine + putrescine = S-methyl-5'-thioadenosine + spermidine + H(+) [RHEA:12721]
  Location: Cytoplasm
  Function: Catalyzes the irreversible transfer of a propylamine group from the amino donor S-adenosylmethioninamine (decarboxy-AdoMet) to putrescine (1,4-diaminobutane) to yield spermidine.
  Evidence for the pathway: by sequence model

Pathway: spermidine biosynthesis (amine and polyamine biosynthesis) in Enterobacter sp. (strain 638).
